TAP2: innate immunity interactions
Curated in InnateDB. Organism: Homo sapiens.

- TAP1 physically associates with TAP2 (physical association). coimmunoprecipitation, PMID 11133832
- TAP1 physically associates with TAP2 (physical association). coimmunoprecipitation, epithelial cell, cervical cancer cell line, PMID 17055437
- TAP1 physically associates with TAP2 (physical association). protein cross-linking with a bifunctional reagent, lymphoblast, PMID 11381133
- TAP1 physically associates with TAP2 (physical association). unspecified method, PMID 12213826
- TAP1, TAP2 and TAPBP physically associate to form complex (physical association). coimmunoprecipitation, PMID 12213826
- TAP1, TAP2 and TAPBP physically associate to form complex (physical association). coimmunoprecipitation, PMID 16828748